Enzyme: PINK1
Species: Mus musculus
Database: iPTMnet
Note: the organism is that of the substrates

Substrates (phosphorylation sites) (2):
- Dnm1l (dynamin 1-like): S622 (UniProt); PMID 21183079
- Ndufa10 (NADH:ubiquinone oxidoreductase subunit A10): S250 (UniProt); PMID 24652937
